MNXR197353: carboxy-cis,cis-muconate cyclase

Reaction: 3-carboxy-cis,cis-muconate = 3-carboxy-2,5-dihydro-5-oxofuran-2-acetate
Mass and charge balanced.
EC numbers: 5.5.1.5 (carboxy-cis,cis-muconate cyclase)

The same reaction in each source database:
- Rhea 14977: 3-carboxy-2,5-dihydro-5-oxofuran-2-acetate = 3-carboxy-cis,cis-muconate
